EC 3.1.1.37: steroid-lactonase (BRENDA)
Reaction: testololactone + H2O = testolate
Class: Hydrolases > Acting on ester bonds > Carboxylic-ester hydrolases
Synonyms: lactonase, steroid, steroid lactonase

Protein in Acremonium chrysogenum: studied in [Holmlund 1965]
Natural substrates and products in Acremonium chrysogenum: testololactone + H2O -> ? [Holmlund 1965]
Substrates and products in Acremonium chrysogenum: 16alpha-hydroxytestololactone + H2O -> 16alpha-hydroxytestolate (50% the rate of testololactone) [Holmlund 1965]; not: steroids containing gamma-lactones, digitoxigenin, spirolactone [Holmlund 1965]; testolate <=> testololactone + H2O (lactone formation more rapidly than lactone hydrolysis, only at pH 6, presence of Mn2+) [Holmlund 1965]; testololactone + H2O <=> testolate [Holmlund 1965]
Metals and ions in Acremonium chrysogenum: Mg2+ (optimum: 0.1 M, enhances) [Holmlund 1965]; Mn2+ (optimum: 0.1 M, enhances) [Holmlund 1965]
Inhibitors (-) in Acremonium chrysogenum: HgCl2 [Holmlund 1965]; p-chloromercuriphenylsulfonate [Holmlund 1965]

References:
[Holmlund 1965] Holmlund, C.E.; Blank, R.H. Preparation and properties of a steroid lactonase (1965), Arch. Biochem. Biophys., 109, 29-35.